# Class A (Rhodopsin)
Organism: Homo sapiens
Source: GPCRdb, gpcr class

Members (287):
1. ACKR1, ACKR2, ACKR3, ACKR4, ADORA1, ADORA2A, ADORA2B, ADORA3, ADRA1A, ADRA1B, ADRA1D, ADRA2A, ADRA2B, ADRA2C, ADRB1, ADRB2, ADRB3, AGTR1, AGTR2, APLNR, AVPR1A, AVPR1B, AVPR2, BDKRB1, BDKRB2, BRS3, C3AR1, C5AR1, C5AR2, CCKAR, CCKBR, CCR1, CCR10, CCR2, CCR3, CCR4, CCR5, CCR6, CCR7, CCR8, CCR9, CCRL2, CHRM1, CHRM2, CHRM3, CHRM4, CHRM5, CMKLR1, CMKLR2, CNR1
2. CNR2, CX3CR1, CXCR1, CXCR2, CXCR3, CXCR4, CXCR5, CXCR6, CYSLTR1, CYSLTR2, DRD1, DRD2, DRD3, DRD4, DRD5, EDNRA, EDNRB, F2R, F2RL1, F2RL2, F2RL3, FFAR1, FFAR2, FFAR3, FFAR4, FPR1, FPR2, FPR3, FSHR, GALR1, GALR2, GALR3, GHSR, GNRHR, GPBAR1, GPER1, GPR101, GPR119, GPR12, GPR132, GPR135, GPR139, GPR141, GPR142, GPR146, GPR148, GPR149, GPR15, GPR150, GPR151
3. GPR152, GPR153, GPR160, GPR161, GPR162, GPR17, GPR171, GPR173, GPR174, GPR176, GPR18, GPR182, GPR183, GPR19, GPR20, GPR21, GPR22, GPR25, GPR26, GPR27, GPR3, GPR31, GPR32, GPR33, GPR34, GPR35, GPR37, GPR37L1, GPR39, GPR4, GPR42, GPR45, GPR50, GPR52, GPR55, GPR6, GPR61, GPR62, GPR63, GPR65, GPR68, GPR75, GPR78, GPR82, GPR83, GPR84, GPR85, GPR87, GPR88, GRPR
4. HCAR1, HCAR2, HCAR3, HCRTR1, HCRTR2, HRH1, HRH2, HRH3, HRH4, HTR1A, HTR1B, HTR1D, HTR1E, HTR1F, HTR2A, HTR2B, HTR2C, HTR4, HTR5A, HTR6, HTR7, KISS1R, LGR4, LGR5, LGR6, LHCGR, LPAR1, LPAR2, LPAR3, LPAR4, LPAR5, LPAR6, LTB4R, LTB4R2, MAS1, MAS1L, MC1R, MC2R, MC3R, MC4R, MC5R, MCHR1, MCHR2, MLNR, MRGPRD, MRGPRE, MRGPRF, MRGPRG, MRGPRX1, MRGPRX2
5. MRGPRX3, MRGPRX4, MTNR1A, MTNR1B, NMBR, NMUR1, NMUR2, NPBWR1, NPBWR2, NPFFR1, NPFFR2, NPSR1, NPY1R, NPY2R, NPY4R, NPY5R, NPY6R, NTSR1, NTSR2, OPN1LW, OPN1MW, OPN1SW, OPN3, OPN4, OPN5, OPRD1, OPRK1, OPRL1, OPRM1, OXER1, OXGR1, OXTR, P2RY1, P2RY10, P2RY11, P2RY12, P2RY13, P2RY14, P2RY2, P2RY4, P2RY6, P2RY8, PRLHR, PROKR1, PROKR2, PTAFR, PTGDR, PTGDR2, PTGER1, PTGER2
6. PTGER3, PTGER4, PTGFR, PTGIR, QRFPR, RHO, RRH, RXFP1, RXFP2, RXFP3, RXFP4, S1PR1, S1PR2, S1PR3, S1PR4, S1PR5, SSTR1, SSTR2, SSTR3, SSTR4, SSTR5, SUCNR1, TAAR1, TAAR2, TAAR3P, TAAR5, TAAR6, TAAR8, TAAR9, TACR1, TACR2, TACR3, TBXA2R, TRHR, TSHR, UTS2R, XCR1